Organism: Mus musculus
Source: PhosphoSitePlus disease-associated sites

Proteins with increased modification (4):
- Cacna1c (calcium channel, voltage-dependent, L type, alpha 1C subunit): S1927-p increased; PMID 28119464
- Irs1 (insulin receptor substrate 1): S1097-p increased; S307-p increased (db/db mice); PMID 17709744, 16777975
- Rps6kb1 (ribosomal protein S6 kinase B1): T412-p increased; PMID 17709744, 18701453
- Ryr2 (ryanodine receptor 2, cardiac): S2813-p increased; PMID 23516528

Proteins with decreased modification (7):
- Insr (insulin receptor): Y1180-p decreased; Y1179-p decreased; PMID 15033922
- Tbc1d4 (TBC1 domain family, member 4): T649-p decreased (using high fat diet-induced insulin resistance in mice as a model.); PMID 17130464
- Gsk3a (glycogen synthase kinase 3 alpha): S21-p decreased (using high fat diet-induced insulin resistance in mice as a model.); S21-p decreased; PMID 17130464, 15033922
- Foxo1 (forkhead box O1): T24-p decreased (db/db mice); PMID 16777975
- Akt1s1 (AKT1 substrate 1): T247-p decreased (using high fat diet-induced insulin resistance in mice as a model.); PMID 17130464
- Akt1 (Akt serine/threonine kinase 1): S473-p decreased (using high fat diet-induced insulin resistance in mice as a model.); S473-p decreased; S473-p decreased (db/db mice); PMID 17130464, 15033922, 16777975
- Eif2b5 (eukaryotic translation initiation factor 2B, subunit 5 epsilon): S540-p decreased; PMID 18701453

Proteins with changes both ways (1):
- Gsk3b (glycogen synthase kinase 3 beta): S9-p decreased (using high fat diet-induced insulin resistance in mice as a model.); S9-p increased; PMID 17130464, 18701453

Disease: type 2 diabetes
